Pathway figure: NF2 signaling pathway plays a pro-apoptotic role in Beta-adrenergic receptor stimulated cardiac myocyte apoptosis
Paper: NF2 signaling pathway plays a pro-apoptotic role in β-adrenergic receptor stimulated cardiac myocyte apoptosis. Suman Dalal, et al. PLoS One. 2018;13(4):e0196626. PMC5927447, F10
Candidate Homo sapiens genes, from OCR of the figure and alias matching: NF2, MST1, BAX
Candidate Mus musculus genes, from OCR of the figure and alias matching: Nf2, Mst1, Bax

Caption: β-AR-stimulation using isoproterenol increases phosphorylation and sumoylation of NF2. This pathway may involve β1-AR and cAMP/PKA pathway since β1-AR antagonism and H89 inhibit β-AR-stimulated increase in NF2 phosphorylation and sumoylation. Direct activation of adenylyl cyclase mimics the effects of β-AR-stimulation on NF2 phosphorylation and sumoylation. β-AR-stimulation increases levels of phosphorylated and sumoylated NF2 in the nucleus. β-AR-stimulation increases phosphorylation of MST1/2 and YAP, downstream targets of NF2. Expression of WT-NF2 using adenoviruses stimulates mitochondrial death pathway by activating JNKs, increasing Bax expression and enhancing cytosolic levels of cytochrome c.
